3-(2-(4-(3-chloro-2-methylphenyl)1-piperazinyl)ethyl)5,6-dimethoxy-1-(4-imidazolylmethyl)-1H-indazol dihydrochloride 3.5 hydrate
Homo sapiens, Comparative Toxicogenomics Database, MeSH C109602

3-(2-(4-(3-chloro-2-methylphenyl)1-piperazinyl)ethyl)5,6-dimethoxy-1-(4-imidazolylmethyl)-1H-indazol dihydrochloride 3.5 hydrate results in decreased activity of protein:
- CYP1A2, CYP2C19, CYP2C8, CYP2C9, CYP2D6, CYP3A4 (PMID 16049129)

Interactions in context:
- CYP2C19 protein affects the metabolism of 3-(2-(4-(3-chloro-2-methylphenyl)1-piperazinyl)ethyl)5,6-dimethoxy-1-(4-imidazolylmethyl)-1H-indazol dihydrochloride 3.5 hydrate (PMID 16049129)
- CYP2C8 protein affects the metabolism of 3-(2-(4-(3-chloro-2-methylphenyl)1-piperazinyl)ethyl)5,6-dimethoxy-1-(4-imidazolylmethyl)-1H-indazol dihydrochloride 3.5 hydrate (PMID 16049129)
- CYP2C9 protein affects the metabolism of 3-(2-(4-(3-chloro-2-methylphenyl)1-piperazinyl)ethyl)5,6-dimethoxy-1-(4-imidazolylmethyl)-1H-indazol dihydrochloride 3.5 hydrate (PMID 16049129)
- CYP3A4 protein affects the metabolism of 3-(2-(4-(3-chloro-2-methylphenyl)1-piperazinyl)ethyl)5,6-dimethoxy-1-(4-imidazolylmethyl)-1H-indazol dihydrochloride 3.5 hydrate (PMID 16049129)
